# Gentisyl alcohol
KEGG compound C10792
Also called: 2,5-Dihydroxybenzyl alcohol

[Properties]
Formula: C7H8O3
Exact mass: 140.0473
Mol weight: 140.14

[Cross-references]
CAS: 495-08-9
PubChem: 12975
ChEBI: 5325
KNApSAcK: C00002649
NIKKAJI: J11.774I
